Reaction: cyclic bis(3->5')diguanylate 3-guanylylhydrolase
KEGG reaction R08991

Equation:
3',5'-Cyclic diGMP + H2O <=> 5'-Phosphoguanylyl(3'->5')guanosine

Compounds:
* H2O (C00001, H2O)
* 3',5'-Cyclic diGMP (C16463, C20H24N10O14P2)
* 5'-Phosphoguanylyl(3'->5')guanosine (C18076, C20H26N10O15P2)

Substrate-product pairs:
* 3',5'-Cyclic diGMP / 5'-Phosphoguanylyl(3'->5')guanosine (RC00296)

Enzymes:
* cyclic-guanylate-specific phosphodiesterase (EC 3.1.4.52)

Orthologs:
* c-di-GMP-specific phosphodiesterase (dos, pdeO, K13243): E. coli dosP
* c-di-GMP-specific phosphodiesterase (pdeL, K13244): E. coli pdeL
* c-di-GMP-specific phosphodiesterase (pdeA, K13245)
* c-di-GMP phosphodiesterase (vieA, K13246)

Cross-references:
* RHEA: 24905
